Organism: Homo sapiens

## Function
Regulatory subunit of the IKK core complex which phosphorylates inhibitors of NF-kappa-B thus leading to the dissociation of the inhibitor/NF-kappa-B complex and ultimately the degradation of the inhibitor. Its binding to scaffolding polyubiquitin seems to play a role in IKK activation by multiple signaling receptor pathways. However, the specific type of polyubiquitin recognized upon cell stimulation (either 'Lys-63'-linked or linear polyubiquitin) and its functional importance is reported conflictingly. Also considered to be a mediator for TAX activation of NF-kappa-B. Could be implicated in NF-kappa-B-mediated protection from cytokine toxicity. Essential for viral activation of IRF3. Involved in TLR3- and IFIH1-mediated antiviral innate response; this function requires 'Lys-27'-linked polyubiquitination.

Enzyme or complex: IKBKG homodimer complex (NF-kappa-B essential modulator, IKBKG, UniProt Q9Y6K9)